CAPN1 (calpain 1, (mu/I) large subunit)
Signalling relations curated in SPIKE. Organism: Homo sapiens.

- Member of: Calpains (family); u-calpain (complex)
- Downstream: CAPN1 inhibits (-) BCL2 by proteolytic processing [Gil-Parrado 2002, PMID 12000759]
- Downstream: CAPN1 inhibits (-) BCL2L1 by proteolytic processing [Gil-Parrado 2002, PMID 12000759]
- Downstream: CAPN1 activates (+) BID by proteolytic processing [Gil-Parrado 2002, PMID 12000759]
- Downstream: CAPN1 activates (+) ATG5 by proteolytic processing. Inhibits autophage, but promotes apoptosis. [Yousefi 2006, PMID 16998475]
- Downstream: CAPN1 inhibits (-) ATG5 by proteolytic processing. Inhibits autophage, but promotes apoptosis [Yousefi 2006, PMID 16998475]
- Downstream: CAPN1 inhibits (-) OGG1 by protein degradation [Hill 2008, PMID 18294929]
- Interacts with: INPP4A (IP) [PMID 16189514]; PRMT5 (IP) [PMID 12358155]; NFKBIA (IP) [PMID 16189514]; BID (IP) [PMID 16189514]; PTPN1 [PMID 8223493]; PSEN2 (IP) [PMID 16189514]; CAPNS1 (IP) [PMID 16189514]; CAST (IP) [PMID 16189514]